# N1a-N1b:*-C1y:C2c-C2c
KEGG reaction class RC00178 (atom-type changes at the reaction centre, the different atoms and the matched atoms)

[Substrate-product pairs]
  L-Arginine / N(omega)-(ADP-D-ribosyl)-L-arginine
  Protein-L-arginine / Protein-omega-N-(ADP-D-ribosyl)-L-arginine
  ADP-D-ribosyl-[dinitrogen reductase] / [Dinitrogen reductase]

[Reactions]
  NAD+ + Protein-L-arginine <=> Nicotinamide + Protein-omega-N-(ADP-D-ribosyl)-L-arginine (R00555)
  N(omega)-(ADP-D-ribosyl)-L-arginine + H2O <=> L-Arginine + ADP-ribose (R01886)
  ADP-D-ribosyl-[dinitrogen reductase] + H2O <=> [Dinitrogen reductase] + ADP-ribose (R03446)
  NAD+ + [Dinitrogen reductase] <=> Nicotinamide + ADP-D-ribosyl-[dinitrogen reductase] (R03447)
  Protein-omega-N-(ADP-D-ribosyl)-L-arginine + H2O <=> ADP-ribose + Protein-L-arginine (R07626)
